Compound: Calcium carbimide
KEGG compound C19113

## Properties
- Formula: CaCN2
- Exact mass: 79.9687
- Mol weight: 80.1021

## Classification
- Pesticides > Obsolete pesticides > Herbicides > Others

## Comment
- Same as: D03288

## Cross-references
- CAS: 156-62-7
- PubChem: 124489785
- ChEBI: 64301
